MNXR203364: reaction in the MetaNetX namespace

Reaction: a 2'-deoxyuridine in single-stranded DNA (MNXM1090571) + H2O (WATER) = uracil (MNXM1368456) + a 2'-deoxyribose 5'-monophosphate in single-stranded DNA (MNXM1563467)
Not balanced or not checked.
Compounds:
- a 2'-deoxyuridine in single-stranded DNA (MNXM1090571; rheaG:12847)
- H2O (WATER; mnx:WATER), H2O, charge 0, SMILES [H]O[H]
- uracil (MNXM1368456; chebi:17568), C4H4N2O2, charge 0, SMILES O=C1C=CNC(=O)N1
- a 2'-deoxyribose 5'-monophosphate in single-stranded DNA (MNXM1563467; rheaG:19684)

The same reaction in each source database:
- Rhea 81459: a 2'-deoxyuridine in single-stranded DNA + H2O = a 2'-deoxyribose 5'-monophosphate in single-stranded DNA + uracil
